MNXR121504: cysteine-S-conjugate beta-lyase

Reaction: L-djenkolic acid (MNXM11409) + H2O (WATER) = S-(sulfanylmethyl)-L-cysteine (MNXM165666) + pyruvate (MNXM23) + NH4(+) (MNXM729302)
Mass and charge balanced.
EC numbers: 4.4.1.13 (cysteine-S-conjugate beta-lyase); 4.4.1.3 (dimethylpropiothetin dethiomethylase)

The same reaction in each source database:
- MetaCyc RXN-18212: L-djenkolate + H2O => S-(sulfanylmethyl)-L-cysteine + pyruvate + ammonium
- SABIO-RK 10385: H2O + L-Djenkolic acid = Pyruvate + NH3 + 2-Amino-3-(sulfanylmethylsulfanyl)propanoic acid
- ModelSEED rxn45781: H2O + Djenkolate = NH3 + Pyruvate + S-(mercaptomethyl)-L-cysteine
